Relations of Homo sapiens ANTXR1 in Comparative Toxicogenomics Database, through Pathway Commons
This database curates links between chemicals and genes. Its gene-to-gene pairs are inferred by rule, often only because both genes are linked to the same chemical, so the cited papers may not show a direct effect.

ANTXR1 has its expression controlled by NOG [PMID 27188386]; TGFB1 [PMID 30165855].
ANTXR1 is affected by 17beta-estradiol [PMID 17404688, 20660070, 20823114, 30165855]; 2,3,7,8-tetrachlorodibenzodioxine [PMID 20106945, 21632981, 26238291, 33956508]; 4,4'-sulfonyldiphenol [PMID 31601247]; 6alpha-methylprednisolone [PMID 19192274]; Arsenic [PMID 25304211]; Arsenic Trioxide [PMID 22521957]; CGP 52608 [PMID 28238834]; Dasatinib [PMID 20579391]; Delta(9)-tetrahydrocannabinol [PMID 29691375]; FR900359 [PMID 37730182]; N(alpha)-methyl-L-tryptophan [PMID 31054353]; S-(1,2-dichlorovinyl)-L-cysteine [PMID 35811015]; acrolein [PMID 32699268]; aflatoxin B1 [PMID 30157460]; all-trans-retinoic acid [PMID 21934132, 23724009, 33167477]; alpha-pinene [PMID 32699268]; aristolochic acid A [PMID 33212167]; atrazine [PMID 22378314]; avobenzone [PMID 31016361]; azathioprine [PMID 19192274]; benzo[a]pyrene [PMID 21569818, 26238291, 27901495]; benzo[a]pyrene diol epoxide I [PMID 19150397, 20382639]; bisphenol A [PMID 30903817, 31601247, 33376534]; bucladesine [PMID 20823114]; butanal [PMID 26079696].
ANTXR1 is affected by cadmium atom [PMID 35301059]; caffeine [PMID 35688186]; calcitriol [PMID 21592394]; cobalt dichloride [PMID 19320972]; copper(II) sulfate [PMID 19549813]; crocidolite asbestos [PMID 29279043, 29523930]; cyclosporin A [PMID 25562108]; dexamethasone [PMID 25047013]; dioxygen [PMID 26516004]; dorsomorphin [PMID 27188386]; doxorubicin [PMID 29803840]; entinostat [PMID 26272509, 27188386]; fonofos [PMID 22847954]; formaldehyde [PMID 23649840]; fulvestrant [PMID 31601247]; gemcitabine [PMID 17039268]; lipopolysaccharide [PMID 35811015]; medroxyprogesterone acetate [PMID 20823114]; mercury dibromide [PMID 26272509, 27188386]; methapyrilene [PMID 30157460]; methotrexate [PMID 19192274]; methylmercury chloride [PMID 23179753, 26272509, 27188386]; nickel sulfate [PMID 22714537]; ozone [PMID 32699268]; p-chloromercuribenzoic acid [PMID 26272509, 27188386].
ANTXR1 is affected by parathion [PMID 22847954]; phenylmercury acetate [PMID 26272509, 27188386]; prednisolone [PMID 19192274]; progesterone [PMID 17404688, 20660070]; propanal [PMID 26079696]; rotenone [PMID 28374803, 29955902]; silicon dioxide [PMID 25895662]; sodium aurothiomalate [PMID 19192274]; sunitinib [PMID 31533062]; terbufos [PMID 22847954]; testosterone [PMID 21592394]; trichostatin A [PMID 24935251, 26272509, 27188386]; urethane [PMID 28818685]; valproic acid [PMID 24935251, 28001369]; volatile organic compound [PMID 32699268].
ANTXR1 is in a complex with RORA.